Calcium-activated potassium channel subunit beta-2 (gene KCNMB2, UniProt Q9Y691, HMDBP07754, locus 3q26.32); also called BK channel subunit beta-2, BKbeta2, Calcium-activated potassium channel, subfamily M subunit beta-2, Charybdotoxin receptor subunit beta-2, Hbeta2, Hbeta3, K(VCA)beta-2, Maxi K channel subunit beta-2, Slo-beta-2

Organism: Homo sapiens
Location: Membrane; Multi-pass membrane protein
General function: Involved in calcium-activated potassium channel activity
Specific function: Regulatory subunit of the calcium activated potassium KCNMA1 (maxiK) channel. Modulates the calcium sensitivity and gating kinetics of KCNMA1, thereby contributing to KCNMA1 channel diversity. Acts as a negative regulator that confers rapid and complete inactivation of KCNMA1 channel complex. May participate in KCNMA1 inactivation in chromaffin cells of the adrenal gland or in hippocampal CA1 neurons
Domains: CaKB (PF03185), KcnmB2_inactiv (PF09303)

Associated metabolites:
Calcium; Miconazole (PMID 8760033, 1376313)

Gene Ontology:
Component: cell part; membrane
Function: calcium-activated potassium channel activity; calcium activated cation channel activity; cation channel activity; ion channel activity; ion transmembrane transporter activity; substrate-specific transmembrane transporter activity; transmembrane transporter activity; transporter activity
Process: ion transport; cation transport; transport; establishment of localization; monovalent inorganic cation transport; potassium ion transport

References:
PMID 15489334, PMID 10097176, PMID 10692449, PMID 10792058, PMID 12136044, PMID 10377337, PMID 12566540, PMID 11517232